A compound

Properties:
Formula: C18H26ClN3O
Exact mass: 335.1764
Mol weight: 335.87

This compound is Hydroxychloroquine.
KEGG compound C07043

Comment:
Same as: D08050

Cross-references:
CAS: 118-42-3
PubChem: 9255
NIKKAJI: J5.298A
